Organism: Bos taurus
Type: enzyme
EC: 1.11.1.12, 1.11.1.9
General function: Posttranslational modification, protein turnover, chaperones
Specific function: Essential antioxidant peroxidase that directly reduces phospholipid hydroperoxide even if they are incorporated in membranes and lipoproteins (By similarity). Can also reduce fatty acid hydroperoxide, cholesterol hydroperoxide and thymine hydroperoxide (By similarity). Plays a key role in protecting cells from oxidative damage by preventing membrane lipid peroxidation. Required to prevent cells from ferroptosis, a non-apoptotic cell death resulting from an iron-dependent accumulation of lipid reactive oxygen species. The presence of selenocysteine (Sec) versus Cys at the active site is essential for life: it provides resistance to overoxidation and prevents cells against ferroptosis. The presence of Sec at the active site is also essential for the survival of a specific type of parvalbumin-positive interneurons, thereby preventing against fatal epileptic seizures. May be required to protect cells from the toxicity of ingested lipid hydroperoxides. Required for normal sperm development and male fertility. Essential for maturation and survival of photoreceptor cells. Plays a role in a primary T-cell response to viral and parasitic infection by protecting T-cells from ferroptosis and by supporting T-cell expansion (By similarity).

Associated metabolites
Glutathione; Selenium; Selenocysteine; Oxidized glutathione

Protein: Phospholipid hydroperoxide glutathione peroxidase, mitochondrial (gene GPX4, UniProt Q9N2J2, BMDBP00541)